Pathway figure: Schematic view of (A) estradiol and (B) progesterone signaling in neural cells through both classical and non-classical pathways
Paper: Steroid Hormones and Their Action in Women's Brains: The Importance of Hormonal Balance. Juan Pablo Del Río, et al. Front Public Health. 2018;6:141. PMC5974145, F2
Possible Homo sapiens genes, matched automatically to the figure's text: GABRG1, GABRA2, GABRE, GRIN3A, GABRG2, GABRD, GABRG3, GRIN2C, GABRA3, GABRA1, GABRR2, GABRQ, GABRP, GABRB3, GABRA4, GABRA5, GABRA6, GABRR3, GABRR1, GRIN1, GRIN2A, GRIN3B, GABRB1, GABRB2, GRIN2D, GRIN2B

Caption: Schematic view of (A) estradiol and (B) progesterone signaling in neural cells through both classical and non-classical pathways. In the classical signaling pathway (right) the steroid hormone binds to its receptor located in the cytoplasm; the activated receptor dimerizes and makes its way into the nucleus where it interacts with responsive elements to activate or inhibit gene transcription. Also steroid hormones can bind to mitochondrial receptors that regulate mitochondrial DNA transcription. In the non-classical pathway (left) steroid hormones act through membrane receptors, including the classical receptors, GPCR receptors, ionotropic receptors, tyrosine kinase receptors, and other neurotransmitter receptors. This non-classical pathway initiates cytosolic signaling cascades, modulating the activation of various proteins and of second messenger systems. Additionally, progesterone and its metabolites promote myelination and remyelination at the oligodendrocyte level in the CNS and that of Schwann cells in the PNS.
